Control of Gene Expression via the Yeast CWI Pathway
Control of Gene Expression via the Yeast CWI Pathway. Ana Belén Sanz, et al. Int J Mol Sci. 2022 Feb;23(3):1791. PMC8836261, F1

Cell Wall Integrity (CWI) pathway. Cell wall damage is sensed at the plasma membrane via cell-surface proteins that stimulate nucleotide exchange on Rho1 and activation of Pkc1. The main role of activated Pkc1 is to trigger the MAPK module (Bck1, Mkk1/Mkk2, and Slt2). Phosphorylation of Slt2 leads to the activation of the transcription factors SBF (Swi4/Swi6) and Rlm1. SBF is mainly involved in regulating genes during G1/S transition, whereas Rlm1 is responsible for the transcriptional activation of most of those genes induced in response to cell wall stress. Rlm1 elicits transcriptional positive feedback loops on the expression of RLM1 and SLT2, which result in the amplification of gene expression levels of CWI-responsive genes. In contrast, the Rlm1-dependent transcriptional induction of the Slt2 phosphatases, Ptp2 and Msg5, attenuates the induction of the CWI pathway, negatively modulating the CWI transcriptional activation response. In addition, other Slt2 phosphatases, like Ptp3, Sdp1, and Ptc1, also contribute to this attenuation. Arrows and T symbols represent activation (positive) and inhibitory (negative) events, respectively.

Possible Homo sapiens genes, matched automatically to the figure's text: MT1XP1, MID2, ROM1, MAP2K1, MAP2K2, RIMS1, PTCH1, CCDC6, SCAND1, SNX9, GSC2
